Pathway: glycerophospholipid metabolism
Organism: Cupriavidus metallidurans (strain ATCC 43123 / DSM 2839 / NBRC 102507 / CH34) (Ralstonia metallidurans)

Class: Membrane lipid metabolism

Member: Glycerol-3-phosphate dehydrogenase [NAD(P)+], gene gpsA (Rmet_0255), UniProt Q1LRT5, EC 1.1.1.94
  dihydroxyacetone phosphate + NADH + H(+) => sn-glycerol 3-phosphate + NAD(+) [RHEA:11092]
  dihydroxyacetone phosphate + NADPH + H(+) => sn-glycerol 3-phosphate + NADP(+) [RHEA:11096]
  Location: Cytoplasm
  Evidence for the pathway: by sequence model
